Relations of Homo sapiens USP7 in PhosphoSitePlus, through Pathway Commons

USP7 has its phosphorylation controlled by CSNK2A1 [PMID 15302935, 17651432, 18452278, 18669648, 18707149, 19362540 and 40 more].